Thermodynamics of the reactions of malate dehydrogenase (oxaloacetate-decarboxylating) (NADP+) (EC 1.1.1.40), NIST TECRDB

(S)-malate(aq) + NADP(aq) + H2O(l) = pyruvate(aq) + NADPH(aq) + carbon dioxide(aq)
  Harary I.; Korey S.R.; Ochoa S.; J. Biol. Chem.; 203 595 (1953). Method: enzymatic assay; spectrophotometry.
  - K' 0.051, T 297 K, pH 7.4, rating B
(S)-malate(aq) + NADP(aq) + H2O(l) = pyruvate(aq) + NADPH(aq) + carbon dioxide(aq)
  Veech R.L.; Eggleston L.V.; Krebs H.A.; Biochem. J.; 115 609 (1969). Method: spectrophotometry. Buffer: NaHCO3 (0.025 mol dm-3).
  - K' 0.0344, T 311.15 K, pH 7, I 0.25 M, rating A
(S)-malate(aq) + NADP(aq) + H2O(l) = pyruvate(aq) + NADPH(aq) + carbon dioxide(aq)
  Schimerlik M.I.; Cleland W.W.; Biochemistry; 16 565 (1977). Method: spectrophotometry. Buffer: acetic acid glycine cacodylic acid and Hepes.
  - K' 0.029, T 298.15 K, pH 7.1, rating C
(S)-malate(aq) + NADP(aq) + H2O(l) = pyruvate(aq) + NADPH(aq) + carbon dioxide(aq)
  Veech R.L.; "Measurement of Respiratory Metabolism in Animal Tissues"; Thesis Oxford University (1968). Method: spectrophotometry. Buffer: NaHCO3 (0.025 mol dm-3).
  - K' 0.0344, T 311.15 K, pH 7, I 0.25 M, rating A
  - K' 0.0558, T 311.15 K, pH 7, I 0.03 M, rating A
(S)-malate(aq) + NADP(aq) + H2O(l) = pyruvate(aq) + NADPH(aq) + carbon dioxide(aq)
  Schimerlik M.I.; Rife J.E.; Cleland W.W.; Biochemistry; 14 5347 (1975). Method: spectrophotometry.
  - K' 0.03, T 298.15 K, pH 7.1, rating B